[eIF5A-precursor]-deoxyhypusine (cpd13045) in ModelSEED biochemistry

formula C11H24N4O2R2, charge 2, mass 244.0; SMILES *NC(=O)[C@H](CCCC[NH2+]CCCC[NH3+])NC(*)=O

Synonyms: Protein N6-(4-Aminobutyl)-L-lysine

KEGG C07282

Formed in:
- Spermidine + [enzyme]-lysine <=> 1,3-Propanediamine + [eIF5A-precursor]-deoxyhypusine (rxn06900, EC 2.5.1.46)
- NADH + H+ + N-(4-Aminobutylidene)-[enzyme]-lysine <=> NAD + [eIF5A-precursor]-deoxyhypusine (rxn07309, EC 2.5.1.46)
Consumed in:
- O2 + AH2 + [eIF5A-precursor]-deoxyhypusine <=> H2O + A + [eIF5A-precursor]-hypusine (rxn06693, EC 1.14.99.29)